Pathway: heme O biosynthesis
Organism: Leifsonia xyli subsp. xyli (strain CTCB07)

Class: Porphyrin-containing compound metabolism

Sub-pathway: heme O from protoheme
Step 1 of 1: Protoheme IX farnesyltransferase, gene ctaB (Lxx11630), UniProt Q6AF34, EC 2.5.1.141
  heme b + (2E,6E)-farnesyl diphosphate + H2O = Fe(II)-heme o + diphosphate [RHEA:28070]
  Location: Cell membrane; Multi-pass membrane protein
  Evidence for the pathway: by sequence model
